Organism: Burkholderia ambifaria (strain ATCC BAA-244 / DSM 16087 / CCUG 44356 / LMG 19182 / AMMD) (Burkholderia cepacia (strain AMMD))

Member: 8-amino-7-oxononanoate synthase, gene bioF (Bamb_2981), UniProt Q0BBD6, EC 2.3.1.47
  6-carboxyhexanoyl-[ACP] + L-alanine + H(+) = (8S)-8-amino-7-oxononanoate + holo-[ACP] + CO2 [RHEA:42288]
  Cofactors: pyridoxal 5'-phosphate
  Evidence for the pathway: by sequence model

Sub-pathway: biotin from 7,8-diaminononanoate
Step 1 of 2: ATP-dependent dethiobiotin synthetase BioD, gene bioD (Bamb_2982), UniProt Q0BBD5, EC 6.3.3.3
  (7R,8S)-7,8-diammoniononanoate + CO2 + ATP = (4R,5S)-dethiobiotin + ADP + phosphate + 3 H(+) [RHEA:15805]
  Cofactors: Mg(2+)
  Location: Cytoplasm
  Function: Catalyzes a mechanistically unusual reaction, the ATP-dependent insertion of CO2 between the N7 and N8 nitrogen atoms of 7,8-diaminopelargonic acid (DAPA, also called 7,8-diammoniononanoate) to form a ureido ring.
  Evidence for the pathway: by sequence model
Step 2 of 2: Biotin synthase, gene bioB (Bamb_2983), UniProt Q0BBD4, EC 2.8.1.6
  (4R,5S)-dethiobiotin + (sulfur carrier)-SH + 2 reduced [2Fe-2S]-[ferredoxin] + 2 S-adenosyl-L-methionine = (sulfur carrier)-H + biotin + 2 5'-deoxyadenosine + 2 L-methionine + 2 oxidized [2Fe-2S]-[ferredoxin] [RHEA:22060]
  Cofactors: [4Fe-4S] cluster, [2Fe-2S] cluster
  Function: Catalyzes the conversion of dethiobiotin (DTB) to biotin by the insertion of a sulfur atom into dethiobiotin via a radical-based mechanism.
  Evidence for the pathway: by sequence model

Pathway: biotin biosynthesis (cofactor biosynthesis) in Burkholderia ambifaria (strain ATCC BAA-244 / DSM 16087 / CCUG 44356 / LMG 19182 / AMMD) (Burkholderia cepacia (strain AMMD)).
